Left side:
- N-(5Z,8Z,11Z,14Z)-eicosatetraenoyl-taurine [N-arachidonoyltaurine(1−)]: CHEBI:132060; formula C22H36NO4S, charge -1; SMILES CCCCC/C=C\C/C=C\C/C=C\C/C=C\CCCC(=O)NCCS(=O)(=O)[O-]
- H2O [water]: CHEBI:15377; formula H2O, charge 0; SMILES O
Right side:
- taurine [taurine zwitterion]: CHEBI:507393; formula C2H7NO3S, charge 0; SMILES [NH3+]CCS(=O)(=O)[O-]
- (5Z,8Z,11Z,14Z)-eicosatetraenoate [arachidonate]: CHEBI:32395; formula C20H31O2, charge -1; SMILES CCCCC/C=C\C/C=C\C/C=C\C/C=C\CCCC(=O)[O-]
Reaction SMILES (left to right): CCCCC/C=C\C/C=C\C/C=C\C/C=C\CCCC(=O)NCCS(=O)(=O)[O-].[H]O[H]>>[NH3+]CCS(=O)(=O)[O-].CCCCC/C=C\C/C=C\C/C=C\C/C=C\CCCC(=O)[O-]
Status: approved, chemically balanced.

Literature: PMID:32271712

These participants make up RHEA:64220: N-(5Z,8Z,11Z,14Z)-eicosatetraenoyl-taurine + H2O = taurine + (5Z,8Z,11Z,14Z)-eicosatetraenoate
